Possible mechanisms by which ApoE4 affects tau phosphorylation and clearance
The multifaceted roles of apolipoprotein E4 in Alzheimer’s disease pathology and potential therapeutic strategies. Yongfeng Chen, et al. Cell Death Discov. 2025;11(NA). PMC12238274, F2

1.ApoE4 may promote tau phosphorylation by activating relevant kinases [53–55]. 2.ApoE4 can enhance the expression of ferritin, induce iron overload, trigger oxidative stress and lipid peroxidation, and even lead to ferroptosis [22, 63, 64]. 3.ApoE4-mediated lipid metabolism defects result in elevated fatty acid levels, which activate tau phosphorylation-related kinases, impair mitochondrial function, and activate the NF-κB pathway [60–62]. 4.ApoE4 can promote the generation of ROS and activate the NF-κB signaling pathway, which in turn activates kinases such as GSK-3β, leading to tau phosphorylation [65–68, 88]. Phosphorylated tau, in turn, can further activate the NF-κB pathway, exacerbating the inflammatory response [136]. 5.ApoE4 significantly downregulates the expression of the PPP2R5E gene, leading to decreased activity of the major tau phosphatase PP2A [56]. 6.ApoE4 can promote the endocytic recycling of LRP1, providing a channel for tau diffusion [75]. 7.ApoE4 competes with tau for LRP1, restricting tau diffusion [77]. 8. ApoE4 interferes with the autophagy-lysosome pathway and the ubiquitin-proteasome system (UPS), hindering tau degradation [20, 71–73]. CDK5 cycline dependent kinase-5, GSK-3β glycogen synthase kinase-3β, MAPK mitogen- activated protein kinase, FFA free fatty acid, NFTs neurofibrillary tangles, PP2A protein phosphatase 2A, Tf transferrin, TfR transferrin receptor

Candidate Homo sapiens genes, from OCR of the figure and alias matching: TF, LRP1, CDK5, PPP2R5E
